Relations of Homo sapiens SLC6A12 in Comparative Toxicogenomics Database, through Pathway Commons

SLC6A12 is affected by 17beta-estradiol [PMID 20106945, 23019147]; 2-palmitoylglycerol [PMID 37199045]; Aflatoxin B2 alpha [PMID 30157460]; Arsenic [PMID 32525701]; Arsenic Trioxide [PMID 19128835]; N(alpha)-methyl-L-tryptophan [PMID 31054353]; S-(1,2-dichlorovinyl)-L-cysteine [PMID 35811015]; aflatoxin B1 [PMID 20106945, 21641981]; aristolochic acid A [PMID 33212167]; benzo[a]pyrene [PMID 19770486, 21871943, 22228805, 22316170, 27901495, 32234424]; benzo[e]pyrene [PMID 30157460]; bis(2-ethylhexyl) phthalate [PMID 19850644, 28412506, 31163220]; bisphenol A [PMID 31601247]; cisplatin [PMID 27392435]; copper(II) sulfate [PMID 19549813]; cyclosporin A [PMID 20106945, 24907557]; dicrotophos [PMID 28302478]; fulvestrant [PMID 31601247]; genistein [PMID 23019147]; hexadecanoic acid [PMID 37199045]; leflunomide [PMID 28988120]; methapyrilene [PMID 30157460]; myxothiazol [PMID 16303854]; perfluorooctane-1-sulfonic acid [PMID 16221955, 36864359]; quercetin [PMID 21632981].
SLC6A12 is affected by rifampicin [PMID 27199754]; rotenone [PMID 16303854]; silicon dioxide [PMID 25895662]; sodium chloride [PMID 16303854, 23867654]; triclosan [PMID 29596926, 30510588]; valproic acid [PMID 29154799]; zidovudine [PMID 24292225].